Reactions and enzymes of one metabolic pathway
- no enzyme assigned: beta-carotene + H2O + oxidized electron carrier = isozeaxanthin + reduced two electron carrier
   note: natural substrates, generic
   ids: MetaCyc RXN-8192
- no enzyme assigned: beta-carotene + oxidized electron carrier = 3,4,3,4'-tetradehydro-beta,beta-carotene + reduced two electron carrier
   note: natural substrates, generic
   ids: MetaCyc RXN-8194
- no enzyme assigned: isozeaxanthin + oxidized electron carrier = 3,4,3,4'-tetradehydroisozeaxanthin + reduced two electron carrier
   note: natural substrates, generic
   ids: MetaCyc RXN-8193
- no enzyme assigned: 3,4,3,4'-tetradehydro-beta,beta-carotene + H2O + oxidized electron carrier = 3,4,3,4'-tetradehydroisozeaxanthin + reduced two electron carrier
   note: natural substrates, generic
   ids: MetaCyc RXN-8195
- no enzyme assigned: 3,4,3,4'-tetradehydroisozeaxanthin = canthaxanthin
   note: This reaction corresponds to the tautomerization between the enol form |FRAME:CPD-7854| into the keto form |FRAME:CPD-7851|.  This reaction rapid conversion is thought to favor the formation of the keto tautomer.; natural substrates
   ids: MetaCyc RXN-8196
Gene names in square brackets are Swiss-Prot proteins with that EC number.

Pathway: canthaxanthin biosynthesis (MetaCyc pathway; reactions matched in BKMS-react)